Pathway figure: Simplified graphical representation of terpenoid biosynthetic pathway in A
Paper: Global characterization of Artemisia annua glandular trichome transcriptome using 454 pyrosequencing. Wei Wang, et al. BMC Genomics. 2009;10:465-465. PMC2763888, F2

Caption: Simplified graphical representation of terpenoid biosynthetic pathway in A. annua. DXR: deoxy-D-xylulose 5-phosphate synthase; DXP: 1-deoxy-Dxylulose-5-phosphate reductoisomerase; HDS: 1-hydroxy-2-methyl-2-(E)-butenyl 4-diphosphate synthase; IDI: isopentenyl diphosphate/dimethylallyl diphosphate isomerase. DMAPP: Dimethylallyl Diphosphate. IPP: isopentenyl diphosphate.
